Organism: Escherichia coli K-12
EC: 1.8.1.7
Copies in the complex: 2

Reactions catalysed
Oxidized glutathione + Hydrogen Ion + NADPH => NADP + 2 Glutathione

Function
Involved in oxidoreductase activity. Maintains high levels of reduced glutathione in the cytosol.

Enzyme or complex: glutathione reductase (Glutathione reductase, gor, UniProt P06715)